Dickkopf-related protein 1 (DKK1) (Dickkopf-related protein 1, DKK1, UniProt O94907)

Organism: Homo sapiens

Reactions it takes part in:
Proto-oncogene Wnt-1 + Wnt inhibitory factor 1 (WIF1) + Dickkopf-related protein 1 (DKK1) => [Proto-oncogene Wnt-1:Frizzled receptor complex]

Function:
Antagonizes canonical Wnt signaling by inhibiting LRP5/6 interaction with Wnt and by forming a ternary complex with the transmembrane protein KREMEN that promotes internalization of LRP5/6 (PubMed:22000856). DKKs play an important role in vertebrate development, where they locally inhibit Wnt regulated processes such as antero-posterior axial patterning, limb development, somitogenesis and eye formation. In the adult, Dkks are implicated in bone formation and bone disease, cancer and Alzheimer disease (PubMed:17143291). Inhibits the pro-apoptotic function of KREMEN1 in a Wnt-independent manner, and has anti-apoptotic activity (By similarity).